Reaction: hnu + CPD0-2673 = CPD-22519
Not balanced or not checked.
Compounds:
- hnu (MNXM517; chebi:30212)
- CPD0-2673 (MNXM743846; metacycM:CPD0-2673), C25H31N4O23P4*3, charge -4, SMILES [*]OP(=O)([O-])OC[C@H]1O[C@@H]2C[C@@H]1OP(=O)([O-])OC[C@H]1O[C@@H]([*])C[C@@H]1OP(=O)([O-])OC[C@H]1O[C@H](C[C@@H]1OP(=O)([O-])O[*])N1C(=O)NC(=O)[C@]3(C)[C@H]1[C@@H]1N2C(=O)NC(=O)[C@@]13C
- CPD-22519 (MNXM743845; metacycM:CPD-22519), C25H31N4O23P4*3, charge -4, SMILES [*]OP(=O)([O-])OC[C@H]1O[C@@H](N2C=C(C)C(=O)NC2=O)C[C@@H]1OP(=O)([O-])OC[C@H]1O[C@@H]([*])C[C@@H]1OP(=O)([O-])OC[C@H]1O[C@@H](N2C=C(C)C(=O)NC2=O)C[C@@H]1OP(=O)([O-])O[*]

The same reaction in each source database:
- MetaCyc: CPD0-2673 + hν => CPD-22519

Names: deoxyribodipyrimidine photo-lyase
EC numbers: 4.1.99.3 (deoxyribodipyrimidine photo-lyase)
Source identifiers: MetaCyc RXN-20897
MetaNetX MNXR165135
